MNXR110426: R06656

Reaction: Tetrangomycin = Rabelomycin
Not balanced or not checked.

The same reaction in each source database:
- KEGG R06656: Tetrangomycin <=> Rabelomycin
- ModelSEED rxn04491 (R06656): Tetrangomycin = Rabelomycin
